Reaction: Substance P + H2O <-> Unknown (SABIO-RK)

Enterococcus faecalis subsp. liquefaciens: enzyme (EC 3.4.24.30).
  Substance P + H2O => Unknown; rate law Michaelis-Menten; pH 7.8, 30 °C; concentration(unknown compound) 0.0002 to 0.002 mg/ml, Km(Substance P) 4.9e-05 M, Vmax 0.0001569 mol s^-1 g^-1
  Substance P + H2O => Unknown; rate law Michaelis-Menten; pH 7.8, 30 °C; Km(Substance P) 2e-05 M, Vmax 0.0002208 mol s^-1 g^-1, concentration(unknown compound) 0.0002 to 0.002 mg/ml
  Substance P + H2O => Unknown; rate law Michaelis-Menten; pH 7.8, 30 °C; concentration(unknown compound) 0.0002 to 0.002 mg/ml, Km(Substance P) 0.00012 M, Vmax 0.002013 mol s^-1 g^-1